NOVA1 (Homo sapiens): relations recorded in Comparative Toxicogenomics Database
Pathway Commons computed the links between genes from records about chemicals. Many just mean that two genes share a chemical or a treatment in the cited papers.

NOVA1 has its expression controlled by FGF2 [PMID 37664457]; NOG [PMID 27188386].
NOVA1 has its state changed by ABCB1 [PMID 25728017, 28903495]; ALAD [PMID 16341691, 19515364, 20510440, 28903495, 30025905, 30081045]; ALDH2 [PMID 28212632, 28903495]; BACH1 [PMID 28903495, 36096218]; GCLM [PMID 25728017, 28903495]; GSTT1 [PMID 25728017, 28903495]; HECTD4 [PMID 28212632, 28903495]; MT2A [PMID 22005883, 28903495]; MYL2 [PMID 28212632, 28903495]; SLC11A2 [PMID 25483413, 28903495]; SLC4A7 [PMID 17687451, 28903495]; STIM1 [PMID 24953315, 28903495]; TRPC1 [PMID 24953315, 28903495]; VDR [PMID 19515364, 20692022, 23433214, 28903495].
NOVA1 is affected by 17beta-estradiol [PMID 18692832]; 2,3,7,8-tetrachlorodibenzodioxine [PMID 21296121]; Arsenic Trioxide [PMID 20458559]; N-methyl-4-phenylpyridinium [PMID 24810058]; Vitamin E [PMID 19244175]; aflatoxin B1 [PMID 27153756, 30157460]; aristolochic acid A [PMID 33212167]; arsenite(3-) [PMID 23974009]; benzo[a]pyrene [PMID 27901495]; beryllium sulfate [PMID 16314022]; bis(2-ethylhexyl) phthalate [PMID 31163220]; butanal [PMID 26079696]; cadmium atom [PMID 35301059]; cisplatin [PMID 27392435]; copper(II) sulfate [PMID 19549813]; cytarabine [PMID 21198554]; dexamethasone [PMID 25047013]; dorsomorphin [PMID 27188386]; entinostat [PMID 26272509, 27188386]; hydralazine [PMID 17183730]; lead(0) [PMID 19921347, 28903495]; mifepristone [PMID 17584828]; nickel sulfate [PMID 22714537]; paracetamol [PMID 22230336]; silicon dioxide [PMID 25895662].
NOVA1 is affected by tamoxifen [PMID 15590111]; temozolomide [PMID 31758290]; testosterone [PMID 33359661]; trichostatin A [PMID 24935251, 26272509, 27188386]; valproic acid [PMID 17183730, 23179753, 24383497, 24935251, 25979313, 26272509 and 3 more].